AIMP2: innate immunity interactions
Curated in InnateDB. Organism: Homo sapiens.

AIMP2 interacts with C19orf57 (physical association). pull down, T cell, embryonic kidney cell line, PMID 16189514; affinity chromatography technology, PMID 16189514; two hybrid, PMID 21516116
BYSL interacts with AIMP2 (physical association). two hybrid, PMID 25416956